malachite green
Rattus norvegicus, Comparative Toxicogenomics Database, MeSH C005095

Malachite green results in decreased activity of protein:
- Ache, Maob (PMID 39703340)
- Cat (PMID 37813177)

Malachite green results in increased activity of protein:
- Ache (PMID 37813177)

Interactions in context:
- [metanil yellow co-treated with malachite green co-treated with sudan III] results in increased activity of ACHE protein (PMID 37813177)
- [metanil yellow co-treated with malachite green co-treated with sudan III] results in decreased activity of CAT protein (PMID 37813177)
- [Diethylnitrosamine co-treated with malachite green] results in increased expression of CCNB1 mRNA (PMID 12616621)
- [Diethylnitrosamine co-treated with malachite green] results in increased expression of CCNB1 protein (PMID 12616621)
- [Diethylnitrosamine co-treated with malachite green] results in increased expression of CCND1 mRNA (PMID 12616621)
- [Diethylnitrosamine co-treated with malachite green] results in increased expression of CCND1 protein (PMID 12616621)
- malachite green promotes the reaction [Diethylnitrosamine results in increased expression of CCND1 protein] (PMID 10906429)
- malachite green promotes the reaction [Diethylnitrosamine results in increased expression of CCNE1 protein] (PMID 10906429)
- [Diethylnitrosamine co-treated with malachite green] results in increased expression of CDK1 mRNA (PMID 12616621)
- [Diethylnitrosamine co-treated with malachite green] results in increased expression of CDK1 protein (PMID 12616621)
- [Diethylnitrosamine co-treated with malachite green] results in increased expression of CDK4 mRNA (PMID 12616621)
- [Diethylnitrosamine co-treated with malachite green] results in increased expression of CDK4 protein (PMID 12616621)
- [Diethylnitrosamine co-treated with malachite green] results in increased expression of PCNA protein (PMID 11831363, 12616621)
- malachite green promotes the reaction [Diethylnitrosamine results in increased expression of PCNA protein] (PMID 10906429)

Effects on cell and tissue processes:
- malachite green results in increased acetylcholinesterase activity, in Frontal Lobe (PMID 37813177)
- malachite green results in increased acetylcholinesterase activity, in Hippocampus (PMID 37813177)
- [malachite green results in increased acetylcholinesterase activity] which results in increased activity of ACHE protein, in Frontal Lobe (PMID 37813177)
- [malachite green results in increased acetylcholinesterase activity] which results in increased activity of ACHE protein, in Hippocampus (PMID 37813177)
- [metanil yellow co-treated with malachite green co-treated with sudan III] results in increased acetylcholinesterase activity, in Hippocampus (PMID 37813177)
- [[metanil yellow co-treated with malachite green co-treated with sudan III] results in increased acetylcholinesterase activity] which results in increased activity of ACHE protein, in Hippocampus (PMID 37813177)
- malachite green results in increased apoptotic chromosome condensation, in Frontal Lobe, Neurons (PMID 37813177)
- malachite green results in increased apoptotic chromosome condensation, in Hippocampus, Neurons (PMID 37813177)
- [metanil yellow co-treated with malachite green co-treated with sudan III] results in increased apoptotic chromosome condensation, in Frontal Lobe (PMID 37813177)
- [metanil yellow co-treated with malachite green co-treated with sudan III] results in increased apoptotic chromosome condensation, in Hippocampus (PMID 37813177)
- malachite green results in decreased catalase activity, in Frontal Lobe (PMID 37813177)
- [malachite green results in decreased catalase activity] which results in decreased activity of CAT protein, in Frontal Lobe (PMID 37813177)
- [malachite green results in increased detection of oxidative stress] which results in decreased catalase activity, in Frontal Lobe (PMID 37813177)
- [[malachite green results in increased detection of oxidative stress] which results in decreased catalase activity] which results in decreased activity of CAT protein, in Frontal Lobe (PMID 37813177)
- [metanil yellow co-treated with malachite green co-treated with sudan III] results in decreased catalase activity, in Frontal Lobe (PMID 37813177)
- [[metanil yellow co-treated with malachite green co-treated with sudan III] results in decreased catalase activity] which results in decreased activity of CAT protein, in Frontal Lobe (PMID 37813177)
- [[metanil yellow co-treated with malachite green co-treated with sudan III] results in increased detection of oxidative stress] which results in decreased catalase activity, in Frontal Lobe (PMID 37813177)
- [[[metanil yellow co-treated with malachite green co-treated with sudan III] results in increased detection of oxidative stress] which results in decreased catalase activity] which results in decreased activity of CAT protein, in Frontal Lobe (PMID 37813177)
- malachite green results in increased detection of oxidative stress, in Frontal Lobe (PMID 37813177)
- malachite green results in increased detection of oxidative stress, in Hippocampus (PMID 37813177)
- [malachite green results in increased detection of oxidative stress] which results in decreased abundance of Glutathione, in Frontal Lobe (PMID 37813177)
- [malachite green results in increased detection of oxidative stress] which results in decreased abundance of Glutathione, in Hippocampus (PMID 37813177)
- [malachite green results in increased detection of oxidative stress] which results in decreased activity of CAT protein, in Frontal Lobe (PMID 37813177)
- [malachite green results in increased detection of oxidative stress] which results in increased abundance of Malondialdehyde, in Frontal Lobe (PMID 37813177)
- [malachite green results in increased detection of oxidative stress] which results in increased abundance of Malondialdehyde, in Hippocampus (PMID 37813177)
- [metanil yellow co-treated with malachite green co-treated with sudan III] results in increased detection of oxidative stress, in Frontal Lobe (PMID 37813177)
- [[metanil yellow co-treated with malachite green co-treated with sudan III] results in increased detection of oxidative stress] which results in decreased abundance of Glutathione, in Frontal Lobe (PMID 37813177)
- [[metanil yellow co-treated with malachite green co-treated with sudan III] results in increased detection of oxidative stress] which results in decreased abundance of Glutathione, in Hippocampus (PMID 37813177)
- [[metanil yellow co-treated with malachite green co-treated with sudan III] results in increased detection of oxidative stress] which results in decreased activity of CAT protein, in Frontal Lobe (PMID 37813177)
- [[metanil yellow co-treated with malachite green co-treated with sudan III] results in increased detection of oxidative stress] which results in decreased superoxide dismutase activity, in Frontal Lobe (PMID 37813177)
- [[metanil yellow co-treated with malachite green co-treated with sudan III] results in increased detection of oxidative stress] which results in increased abundance of Malondialdehyde, in Frontal Lobe (PMID 37813177)
- malachite green results in decreased DNA biosynthetic process, in Hepatocytes (PMID 22446826)
- malachite green results in decreased learning (PMID 37813177)
- [metanil yellow co-treated with malachite green co-treated with sudan III] results in decreased learning (PMID 37813177)
- malachite green affects locomotory behavior, in Brain (PMID 39703340)
- malachite green results in decreased NADH dehydrogenase (ubiquinone) activity, in Brain, Corpus Striatum (PMID 39703340)
- malachite green results in decreased NADH dehydrogenase (ubiquinone) activity, in Frontal Lobe (PMID 37813177)
- malachite green results in decreased NADH dehydrogenase (ubiquinone) activity, in Hippocampus (PMID 37813177)
- [metanil yellow co-treated with malachite green co-treated with sudan III] results in decreased NADH dehydrogenase (ubiquinone) activity, in Hippocampus (PMID 37813177)
- malachite green results in increased negative regulation of catalase activity, in Brain, Corpus Striatum (PMID 39703340)
- malachite green results in increased negative regulation of glutathione biosynthetic process, in Brain, Corpus Striatum (PMID 39703340)
- malachite green results in increased negative regulation of superoxide dismutase activity, in Brain, Corpus Striatum (PMID 39703340)
- malachite green results in decreased short-term memory (PMID 37813177)
- malachite green results in decreased succinate dehydrogenase (ubiquinone) activity, in Frontal Lobe (PMID 37813177)
- malachite green results in decreased succinate dehydrogenase (ubiquinone) activity, in Hippocampus (PMID 37813177)
- [metanil yellow co-treated with malachite green co-treated with sudan III] results in decreased succinate dehydrogenase (ubiquinone) activity, in Frontal Lobe (PMID 37813177)
- [metanil yellow co-treated with malachite green co-treated with sudan III] results in decreased succinate dehydrogenase (ubiquinone) activity, in Hippocampus (PMID 37813177)
- [metanil yellow co-treated with malachite green co-treated with sudan III] results in decreased superoxide dismutase activity, in Frontal Lobe (PMID 37813177)
